Organism: Alkaliphilus metalliredigens (strain QYMF)

Sub-pathway: (S)-tetrahydrodipicolinate from L-aspartate
Step 4 of 4: 4-hydroxy-tetrahydrodipicolinate reductase, gene dapB (Amet_3196), UniProt A6TT16, EC 1.17.1.8
  (S)-2,3,4,5-tetrahydrodipicolinate + NAD(+) + H2O = (2S,4S)-4-hydroxy-2,3,4,5-tetrahydrodipicolinate + NADH + H(+) [RHEA:35323]
  (S)-2,3,4,5-tetrahydrodipicolinate + NADP(+) + H2O = (2S,4S)-4-hydroxy-2,3,4,5-tetrahydrodipicolinate + NADPH + H(+) [RHEA:35331]
  Location: Cytoplasm
  Evidence for the pathway: by sequence model

Sub-pathway: LL-2,6-diaminopimelate from (S)-tetrahydrodipicolinate (acetylase route)
Step 1 of 3: 2,3,4,5-tetrahydropyridine-2,6-dicarboxylate N-acetyltransferase, gene dapH (Amet_3195), UniProt A6TT15, EC 2.3.1.89
  (S)-2,3,4,5-tetrahydrodipicolinate + acetyl-CoA + H2O = L-2-acetamido-6-oxoheptanedioate + CoA [RHEA:13085]
  Evidence for the pathway: by sequence model

Sub-pathway: DL-2,6-diaminopimelate from LL-2,6-diaminopimelate
Step 1 of 1: Diaminopimelate epimerase, gene dapF (Amet_2793), UniProt A6TRX5, EC 5.1.1.7
  (2S,6S)-2,6-diaminopimelate = meso-2,6-diaminopimelate [RHEA:15393]
  Location: Cytoplasm
  Function: Catalyzes the stereoinversion of LL-2,6-diaminopimelate (L,L-DAP) to meso-diaminopimelate (meso-DAP), a precursor of L-lysine and an essential component of the bacterial peptidoglycan.
  Evidence for the pathway: by sequence model

Pathway: L-lysine biosynthesis via DAP pathway (amino-acid biosynthesis) in Alkaliphilus metalliredigens (strain QYMF).
